Fa2h (MGI:MGI:2443327)
GO-CAM causal activity model. Organism: Mus musculus.

Annotated activities:
- Fa2h has fatty acid 2-hydroxylase activity [direct assay: PMID 15658937]
- Fa2h acts causally upstream of or within fatty acid metabolic process [direct assay: PMID 16998236]
- Fa2h acts causally upstream of or within central nervous system myelin maintenance (occurs in spinal cord) [mutant phenotype: PMID 18815260, PMID 21491498]
- Fa2h acts causally upstream of or within regulation of hair cycle [mutant phenotype: PMID 21628453]
- Fa2h acts causally upstream of or within central nervous system myelin maintenance (occurs in optic nerve) [mutant phenotype: PMID 21491498]
- Fa2h acts causally upstream of or within regulation of cell population proliferation [mutant phenotype: PMID 21628453]
- Fa2h acts causally upstream of or within lipid modification [direct assay: PMID 15658937]
- Fa2h acts causally upstream of or within sebaceous gland cell differentiation [mutant phenotype: PMID 21628453]
- Fa2h acts causally upstream of or within peripheral nervous system myelin maintenance (occurs in sciatic nerve) [mutant phenotype: PMID 18815260]
Other statements:
- Fa2h (located in endoplasmic reticulum) [direct assay: PMID 15658937]